Relations between molecules in a Homo sapiens pathway from PathBank.
Pathway Commons derived these pairs by rule from the database's reactions. Any PMIDs belong to those reactions, and may not test the pair.

AK3 catalyses a step that precedes the step catalysed by CANT1, CTPS1, ITPA, NME6.
CAD catalyses a step that precedes the step catalysed by DHODH [PMID 165196, 2565865, 6105839, 8619816, 9693067, 10727948 and 2 more].
CANT1 catalyses a step that precedes the step catalysed by CMPK2, NT5C2, RRM2, RRM2B, TYMS.
CDA catalyses a step that precedes the step catalysed by TK1 [PMID 7923172, 8001985, 8422236, 9342341, 12535661, 14744791 and 2 more]; TYMP [PMID 7284378, 7923172].
CMPK1 catalyses a step that precedes the step catalysed by AK3; NME6 [PMID 10462544, 11912132]; RRM2B [PMID 6997299, 8483833, 10462544, 11912132]; RRM2 [PMID 10462544, 11912132, 14729598, 16376858].
CMPK2 catalyses a step that precedes the step catalysed by AK3, NME6, NT5C2, RRM2B; RRM2 [PMID 16376858].
CTPS1 catalyses a step that precedes the step catalysed by CANT1 [PMID 16179339]; NME6.
DCTD catalyses a step that precedes the step catalysed by TYMS [PMID 2243092, 2656695, 7642519, 7685356, 8448179, 11278511 and 1 more].
DPYD catalyses a step that precedes the step catalysed by DPYS [PMID 1512248, 8083224, 8221682, 8973361, 9718352, 14705962].
DPYS catalyses a step that precedes the step catalysed by UPB1 [PMID 9718352, 10989446, 11508704, 15385443].
DUT catalyses a step that precedes the step catalysed by TYMS [PMID 2656695, 8631816].
GDA catalyses a step that precedes the step catalysed by UCKL1, UPP2.
ITPA catalyses a step that precedes the step catalysed by CMPK1, CMPK2; NT5C2 [PMID 1383219, 2159925, 2549385, 2848805, 11133996, 11278832 and 8 more].
NME6 catalyses a step that precedes the step catalysed by AK3, CANT1, CMPK2, RRM2B, TYMS; CTPS1 [PMID 16179339]; ITPA [PMID 7050910, 10727395, 11278832]; RRM2 [PMID 14729598, 16376858].
NT5C2 catalyses a step that precedes the step catalysed by CDA, GDA, TYMP, UPP2.
RRM2 catalyses a step that precedes the step catalysed by NME6 [PMID 14729598, 16376858]; TYMS.
RRM2B catalyses a step that precedes the step catalysed by NME6, TYMS.
TK1 catalyses a step that precedes the step catalysed by TYMS [PMID 2243092, 2656695, 9342341, 12535661, 14967037, 15611477].
TYMP catalyses a step that precedes the step catalysed by DPYD [PMID 718961, 1512248, 1590793, 7028324, 7284378, 8221682 and 2 more].
TYMS catalyses a step that precedes the step catalysed by NME6, NT5C2.
UCKL1 catalyses a step that precedes the step catalysed by CMPK1 [PMID 11912132]; CMPK2, DCTD.
UPP2 catalyses a step that precedes the step catalysed by DPYD [PMID 1512248, 6087295, 7488099, 8083224, 8221682, 9305963 and 5 more].
(6R)-5,10-methylenetetrahydrofolate(2-) is consumed under control of TYMS [PMID 2243092, 14967037].
2'-deoxycytidine is consumed under control of CDA [PMID 7923172, 8001985, 8422236, 14744791, 15087440, 15689149]; UCKL1.
UTP is consumed under control of CANT1, CTPS1, ITPA, NME6.
Each of N-carbamoyl-L-aspartic acid, carbamoyl phosphate, L-glutamine is consumed under control of CAD.
5,6-dihydrouracil is consumed under control of DPYS [PMID 8973361, 9718352].
2'-deoxycytosine 5'-monophosphate is consumed under control of CMPK2, DCTD, NT5C2.
2'-deoxyuridine is consumed under control of TK1 [PMID 9342341, 12535661, 15611477]; TYMP [PMID 7284378].
Each of 1,4-benzoquinone, (S)-dihydroorotic acid is consumed under control of DHODH.
uridine 5'-monophosphate is consumed under control of CMPK1, CMPK2, NT5C2.
Each of 3-ureidoisobutyric acid, N-carbamoyl-beta-alanine is consumed under control of UPB1.
uridine is consumed under control of UCKL1 [PMID 195585, 11306702, 12199906, 14609716, 15130468]; UPP2 [PMID 7488099, 11278417, 12084455, 12849978, 19291308].
ADP is consumed under control of AK3 [PMID 11485571]; NME6.
dTMP is consumed under control of NT5C2, TYMS.
CDP is consumed under control of CANT1, CMPK2, NME6, RRM2, RRM2B.
cytidine 5'-monophosphate is consumed under control of CMPK2, NT5C2.
hydrogencarbonate is consumed under control of CAD [PMID 19472, 4684686, 8619816].
cytidine is consumed under control of GDA.
Each of uracil, thymine is consumed under control of DPYD [PMID 1512248, 8083224, 8221682, 14705962].
Each of dUMP, dUDP is consumed under control of TYMS.
dUTP is consumed under control of DUT [PMID 8631816, 9070952, 12799180]; NME6.
UDP is consumed under control of AK3, CANT1, NME6, RRM2, RRM2B.
Each of CTP, dTTP is consumed under control of CANT1, NME6.
thymidine is consumed under control of TK1 [PMID 1063125, 2026611, 3335503, 3372530, 8340387, 15733844]; TYMP [PMID 718961, 1590793, 7028324, 7284378, 9693094, 11103787].
dTDP is consumed under control of CANT1, NME6, TYMS.
thioredoxin disulfide is consumed under control of RRM2B [PMID 6997299, 8483833]; RRM2.
phosphate(3-) is consumed under control of TYMP, UPP2.
5,6-dihydrothymine is consumed under control of DPYS [PMID 9718352].
dCDP is consumed under control of NME6.
(6R)-5,10-methylenetetrahydrofolate(2-) is used to produce dTMP, dihydrofolic acid.
2'-deoxycytidine is used to produce 2'-deoxycytosine 5'-monophosphate, ammonia; 2'-deoxyuridine [PMID 7923172, 8001985, 8422236, 14744791, 15087440, 15689149].
UTP is used to produce ATP, CTP, UDP, dCTP, uridine 5'-monophosphate.
orotidine 5'-phosphate is used to produce 5-O-phosphono-alpha-D-ribofuranosyl diphosphate, orotic acid, uridine 5'-monophosphate.
N-carbamoyl-L-aspartic acid is used to produce (S)-dihydroorotic acid.
5,6-dihydrouracil is used to produce N-carbamoyl-beta-alanine.
2'-deoxycytosine 5'-monophosphate is used to produce 2'-deoxycytidine, ammonia, dCDP, dUMP.
2'-deoxyuridine is used to produce uracil [PMID 1590793, 6087295, 7284378, 7488099, 9305963, 11278417 and 3 more]; 2-deoxy-D-ribofuranose 1-phosphate, dUMP.
Each of 1,4-benzoquinone, (S)-dihydroorotic acid is used to produce hydroquinone, orotic acid.
uridine 5'-monophosphate is used to produce UDP, uridine.
3-ureidoisobutyric acid is used to produce 3-aminoisobutyric acid, ammonia.
uridine is used to produce alpha-D-ribose 1-phosphate, uridine 5'-monophosphate; uracil [PMID 7488099, 11278417, 12084455, 12849978, 19291308].
Each of orotic acid, 5-O-phosphono-alpha-D-ribofuranosyl diphosphate is used to produce orotidine 5'-phosphate.
ADP is used to produce ATP, UTP, dUDP.
dTMP is used to produce dTDP, thymidine.
CDP is used to produce ATP, CTP, cytidine 5'-monophosphate, dCDP, thioredoxin.
cytidine 5'-monophosphate is used to produce CDP, cytidine.
Each of hydrogencarbonate, L-glutamine is used to produce carbamoyl phosphate.
cytidine is used to produce ammonia; uridine [PMID 7923172, 8001985, 8422236, 14744791, 15087440, 15689149].
uracil is used to produce 5,6-dihydrouracil [PMID 1260500, 1512248, 8083224, 8221682].
dUMP is used to produce dTMP, dUDP, dihydrofolic acid.
dUTP is used to produce ATP, dUDP, dUMP.
UDP is used to produce UTP, dUDP, uridine 5'-monophosphate.
carbamoyl phosphate is used to produce N-carbamoyl-L-aspartic acid.
CTP is used to produce ATP, CDP.
thymidine is used to produce 2-deoxy-D-ribofuranose 1-phosphate, dTMP; thymine [PMID 718961, 1590793, 7028324, 7284378, 9693094, 14725767].
thymine is used to produce 5,6-dihydrothymine [PMID 1260500, 1512248, 8083224, 8221682, 8615641].
dTDP is used to produce ATP, dTMP, dTTP.
dTTP is used to produce ATP, dTDP.
thioredoxin disulfide is used to produce dCDP, thioredoxin.
N-carbamoyl-beta-alanine is used to produce ammonia, beta-alanine.
phosphate(3-) is used to produce 2-deoxy-D-ribofuranose 1-phosphate, alpha-D-ribose 1-phosphate, thymine, uracil.
5,6-dihydrothymine is used to produce 3-ureidoisobutyric acid.
dCDP is used to produce dCTP.
dUDP is used to produce ATP, dUMP.
AK3 controls production of UTP.
CAD controls production of (S)-dihydroorotic acid, N-carbamoyl-L-aspartic acid, carbamoyl phosphate.
CANT1 controls production of CDP, UDP, cytidine 5'-monophosphate, dTDP, dTMP, uridine 5'-monophosphate.
CDA controls production of ammonia; 2'-deoxyuridine [PMID 7923172, 8001985, 8422236, 14744791, 15087440, 15689149].
CMPK1 controls production of UDP.
CMPK2 controls production of CDP, UDP, cytidine 5'-monophosphate, dCDP.
CTPS1 controls production of CTP, dCTP.
DCTD controls production of ammonia, dUMP.
DHODH controls production of hydroquinone, orotic acid.
DPYD controls production of 5,6-dihydrothymine, 5,6-dihydrouracil [PMID 1512248, 8083224, 8221682, 14705962].
DPYS controls production of 3-ureidoisobutyric acid, N-carbamoyl-beta-alanine.
DUT controls production of dUMP.
GDA controls production of ammonia, uridine.
ITPA controls production of uridine 5'-monophosphate.
NME6 controls production of ATP, CDP, CTP, UDP, UTP, dCTP, dTDP, dTTP, dUDP.
NT5C2 controls production of 2'-deoxycytidine, cytidine, thymidine, uridine.
Each of RRM2, RRM2B controls production of dCDP, dUDP, thioredoxin.
TK1 controls production of dTMP, dUMP.
TYMP controls production of uracil [PMID 7284378]; thymine [PMID 718961, 1590793, 7028324, 7284378, 9693094, 11103787]; 2-deoxy-D-ribofuranose 1-phosphate.
TYMS controls production of dTDP, dTMP, dUDP, dUMP, dihydrofolic acid.
UCKL1 controls production of 2'-deoxycytosine 5'-monophosphate, uridine 5'-monophosphate.
UPB1 controls production of 3-aminoisobutyric acid, ammonia, beta-alanine.
UPP2 controls production of alpha-D-ribose 1-phosphate; uracil [PMID 6087295, 7488099, 9305963, 11278417, 12084455, 12849978 and 1 more].
(6R)-5,10-methylenetetrahydrofolate(2-) reacts with dUMP.
UTP reacts with ADP.
Each of 2'-deoxyuridine, uridine, thymidine reacts with phosphate(3-).
1,4-benzoquinone reacts with (S)-dihydroorotic acid.
orotic acid reacts with 5-O-phosphono-alpha-D-ribofuranosyl diphosphate.
ADP reacts with CDP, CTP, UDP, dTDP, dTTP, dUDP; dUTP [PMID 7050910, 9099850].
CDP reacts with thioredoxin disulfide.
hydrogencarbonate reacts with L-glutamine.
Found in complexes with one another: RRM2, RRM2B.

Genes (24): AK3, CAD, CANT1, CDA, CMPK1, CMPK2, CTPS1, DCTD, DHODH, DPYD, DPYS, DUT, GDA, ITPA, NME6, NT5C2, RRM2, RRM2B, TK1, TYMP, TYMS, UCKL1, UPB1, UPP2
Small molecules (48): (6R)-5,10-methylenetetrahydrofolate(2-); (S)-dihydroorotic acid; 1,4-benzoquinone; 2'-deoxycytidine; 2'-deoxycytosine 5'-monophosphate; 2'-deoxyuridine; 2-deoxy-D-ribofuranose 1-phosphate; 3-aminoisobutyric acid; 3-ureidoisobutyric acid; 5,6-dihydrothymine; 5,6-dihydrouracil; 5-O-phosphono-alpha-D-ribofuranosyl diphosphate; ADP; ATP; CDP; CTP; L-glutamine; N-carbamoyl-L-aspartic acid; N-carbamoyl-beta-alanine; UDP; UTP; alpha-D-ribose 1-phosphate; ammonia; beta-alanine; carbamoyl phosphate; cytidine; cytidine 5'-monophosphate; dCDP; dCTP; dTDP; dTMP; dTTP; dUDP; dUMP; dUTP; dihydrofolic acid; hydrogencarbonate; hydroquinone; orotic acid; orotidine 5'-phosphate; phosphate(3-); thioredoxin; thioredoxin disulfide; thymidine; thymine; uracil; uridine; uridine 5'-monophosphate

Pathway: MNGIE (Mitochondrial Neurogastrointestinal Encephalopathy)